Biological mechanisms by which HBO facilitates the healing of radiation-induced brain injury
Hyperbaric oxygen therapy as an adjunt treatment for glioma and brain metastasis: a literature review. Tengteng Cai, et al. Med Gas Res. 2025;15(3). PMC12054668, F3

Biological mechanisms by which HBO facilitates the healing of radiation-induced brain injury.HBO therapy inhibits HIF-1α, reduces the disruption of ICAM-1, and maintains the integrity of the BBB. HBO therapy can also suppress the synthesis of PGE2 and COX-2 mRNAs and decrease the levels of IL-8, IL-1β, and TNF-α, thereby alleviating the inflammatory response. Moreover, HBO therapy increases the production of VEGF and activates the Ras-Raf-MEK-ERK signaling pathway to repair nerve injuries. BBB: Blood–brain barrier; COX-2: cyclooxygenase-2; ERK: extracellular signal-regulated kinase; HBO: hyperbaric oxygen barrier; HIF-1α: hypoxia-inducible factor-1α; ICAM-1: intercellular adhesion molecule-1; IL-1β: interleukin-1β; IL-8: interleukin-8; MEK: mitogen-activated protein kinase; PGE2: prostaglandin E2; TNF-α: tumor necrosis factor-α; VEGF: vascular endothelial growth factor; VEGFR: vascular endothelial growth factor receptor

Text mining of the figure suggests these Homo sapiens genes: HIF1A, VEGFA, VEGFB, VEGFC, VEGFD, PGF, KDR, FLT1, FLT4, KRAS, HRAS, NRAS, ICAM1, ZHX2, ARAF, BRAF, RAF1, CXCL8, TNF, IL1A, IL1B, MAP2K7, MAP2K1, MAP2K2, EPHB2, MAPK1, MAPK3, PTGS2
